CDC37-HSP90AB1-HSP90AA1-IKBKB-KIAA1967 complex
Homo sapiens, CORUM

Functions: canonical NF-kappaB signal transduction
Cell line: HEK293 cells
Purification: tandem affinity purification
Reference: PMID 14743216

Subunits (5):
- CDC37 (cell division cycle 37, HSP90 cochaperone): Hsp90 co-chaperone Cdc37
- IKBKB (inhibitor of nuclear factor kappa B kinase subunit beta): Inhibitor of nuclear factor kappa-B kinase subunit beta
- HSP90AA1 (heat shock protein 90 alpha family class A member 1): Heat shock protein HSP 90-alpha
- HSP90AB1 (heat shock protein 90 alpha family class B member 1): Heat shock protein HSP 90-beta
- CCAR2 (cell cycle and apoptosis regulator 2): Cell cycle and apoptosis regulator protein 2
